Organism: Petunia hybrida (Petunia)

Member: Lauric acid 10-hydroxylase, gene CYP76B9, UniProt Q14T82, EC 1.14.14.-
  an omega-methyl-medium-chain fatty acid + reduced [NADPH--hemoprotein reductase] + O2 = an omega-hydroxy-medium-chain fatty acid + oxidized [NADPH--hemoprotein reductase] + H2O + H(+) [RHEA:75279] PMID:17213671
  decanoate + reduced [NADPH--hemoprotein reductase] + O2 => 10-hydroxydecanoate + oxidized [NADPH--hemoprotein reductase] + H2O + H(+) [RHEA:75283] PMID:17213671
  dodecanoate + reduced [NADPH--hemoprotein reductase] + O2 => 12-hydroxydodecanoate + oxidized [NADPH--hemoprotein reductase] + H2O + H(+) [RHEA:38947] PMID:17213671
  Cofactors: heme
  Location: Endoplasmic reticulum membrane; Multi-pass membrane protein
  Function: Cytochrome P450 hydroxylase catalyzing the conversion of decanoate (capric acid) and dodecanoate (lauric acid) to their corresponding omega-hydroxy metabolites, 10-hydroxydecanoate and 12-hydroxydodecanoate, respectively; these hydroxylated components affect plant growth, including reducing root elongation.
  Evidence for the pathway: experimental (PMID:17213671)
Member: 3-ketoacyl CoA thiolase 1, peroxisomal, gene KAT1, UniProt C8YNG6, EC 2.3.1.16
  an acyl-CoA + acetyl-CoA = a 3-oxoacyl-CoA + CoA [RHEA:21564] PMID:19659733
  Location: Peroxisome
  Function: Component of the floral volatile benzenoid/phenylpropanoid (FVBP) biosynthetic pathway (PubMed:19659733). Thiolase that catalyzes the conversion of 3-oxo-3-phenylpropionyl-CoA (benzoylacetyl-CoA) to benzoyl-CoA (PubMed:19659733).

Pathway: fatty acid metabolism (lipid metabolism) in Petunia hybrida (Petunia).
